Curated chemical-gene interactions, Comparative Toxicogenomics Database
Organism: Rodentia

Effects on cell and tissue processes:
- the compound results in increased positive regulation of intracellular estrogen receptor signaling pathway, in Uterus (PMID 30192161)

Compound: Clomiphene (MeSH D002996)
